Caption: Schematic diagram of metabolic pathways of soybean root and leaf in response to Mn toxicity. The dashed line frame represents the metabolic pathway of the root in response to Mn toxicity, and the solid line frame represents the metabolic pathway of the leaf in response to Mn toxicity.
Paper: Metabolic Responses to Manganese Toxicity in Soybean Roots and Leaves. Yanyan Wang, et al. Plants (Basel). 2023 Oct;12(20). PMC10610265, F9
Pathway figure: Metabolic pathways of soybean root and leaf in response to Mn toxicity
